Organism: Human herpesvirus 8 type P (isolate GK18) (HHV-8) (Kaposi's sarcoma-associated herpesvirus)
Source: UbiBrowser, known E3 ligase substrates

Substrates (3):
- IFNGR1: PMID 22199232
- CD1D: PMID 22199232
- HLA-A: PMID 22199232

E3 family: Other
E3 ubiquitin ligase: K3
